SynGO synapse annotation of Dlg1
Organism: Rattus norvegicus
Type: Gene Ontology causal activity model
Rationale: SAP97 belongs to the PSD-MAGUK family of scaffolding proteins and binds directly to the GluA1 subunit of AMPARs. SAP97 regulation of AMPAR synaptic targeting and spine morphology is modulated by alternative splicing. Figure 3. Overexpression of SAP97 causes the enlargement of dendritic spines. DIV 15 cortical neurons transfected with eGFP and myc-SAP97. Figure 4. Expression of GFP-SAP97 enhances expression of surface AMPARs and synaptic transmission in primary cultured neurons. Hippocampal neurons (DIV 10-14) transfected with GFP-SAP97 were live-labeled with N-terminal GluA1 antibodies; overexpression of GFP-SAP97 increased surface GluA1 staining as well as the size of surface GluA1 clusters of AMPARs compared to neighboring, untransfected cells (Fig. 4A-B). DIV 14-16 cultured cortical neurons expressing GFP-SAP97 exhibited a strong enhancement in the frequency of mEPSCs and a slight but not significant decrease in mEPSC amplitude compared with eGFP-expressing neurons (Fig. 4C). Older neurons (DIV 28) expressing GFP-SAP97 showed no significant difference in mEPSC frequency or amplitude from controls (Fig. 4D). "There was a trend toward an increase in mEPSC frequency, but it did not reach a level of significance." Figure 5. A protein 4.1 binding motif and f-actin are required for GFP-SAP97 targeting to spines. The hook region of SAP97 is a site of alternative splicing and a critical region required for targeting of SAP97 to dendritic spines. Examined spatial distribution of GFP-SAP97 deletion constructs in cortical neurons (DIV 14). GFP-SAP97-I2 showed diffuse localization indistinguishable from GFP-SAP97ΔI3, where GFP-SAP97 (I3) was concentrated in dendritic spines. Fig. 6C-E: Confirmed the I3 isoform of SAP97 is expressed in cultured cortical neurons (DIV 14) by reverse transcription (RT)-PCR. SAP97-I2 and -I5 splice variants were also found. Fig. 7: "The I3 sequence is necessary for SAP97-mediated increases in surface AMPA receptors and alterations in mEPSC frequency." Analysis of surface GluA1-AMPARs and mEPSCs in DIV 10 hippocampal neurons transfected with GFP-SAP97ΔI3. additional info: Figs. 1-2. Subcellular localization of endogenous and GFP-SAP97 in primary neurons.. Experimental description: From "Materials and Methods" section: Cell culture and neuronal transfection. High-density cortical cultures from 18-d-old embryonic rats were prepared as reported previously (Liao et al., 2001)... Electrophysiology and mEPSC analysis. Whole-cell patch-clamp recordings were performed from cortical cultures at the day in vitro (DIV) indicated... Cloning and reverse transcription-PCR. GFP-tagged SAP97 constructs, including all deletion mutants, have been described previously (Wu et al., 1998)...Total RNA was extracted from whole rat cerebellum or DIV14-cultured cortical neurons with Triazol reagents (Invitrogen) according to manufacturer's protocol. Primers were designed from rat SAP-97mRNA sequence...
Gene products: Dlg1

Annotated activities:
1. activity of Dlg1 [cell-based assay, confocal microscopy, immunodetection assay, over expression analysis, patch-clamp recording: PMID 12805297]
   part of: neurotransmitter receptor localization to postsynaptic specialization membrane (occurs in glutamatergic synapse (part of cerebral cortex)) [PMID 12805297]

2. activity of Dlg1 [cell-based assay, confocal microscopy, immunodetection assay, over expression analysis, patch-clamp recording: PMID 12805297]
   part of: neurotransmitter receptor localization to postsynaptic specialization membrane (occurs in glutamatergic synapse (part of hippocampal formation)) [PMID 12805297]